citrulline-nitric oxide cycle
Source: HumanCyc, through Pathway Commons. Organism: Homo sapiens.
The pairs below are inferred automatically from reactions and complexes. Any citations are for those, not for the pair itself.

Network:
(2S)-2-ammonio-5-\{[iminio(methylamino)methyl]amino\}pentanoate affects NOS3 [PMID 7515611].
magnesium(2+) affects ASS1 [PMID 518841, 6605113, 6766737].
N(gamma)-nitro-L-arginine affects NOS1 [PMID 8879752]; NOS3 [PMID 7515611].
androsta-1,4-diene-3,17-dione affects NOS2 [PMID 7692964, 8910438].
ASL catalyses a step that precedes the step catalysed by NOS1 [PMID 2263616, 6784763, 7526779, 8782602, 8879752, 9173876 and 7 more]; NOS2 [PMID 2263616, 6784763, 7526779, 7692964, 8782602, 8910438 and 8 more]; NOS3 [PMID 2263616, 3463959, 6784763, 7515611, 7526779, 7545544 and 12 more].
ASS1 catalyses a step that precedes the step catalysed by ASL [PMID 518841, 2263616, 6766737, 6784763, 9256435, 17496144 and 3 more].
NOS1 catalyses a step that precedes the step catalysed by ASS1 [PMID 518841, 6766737, 7526779, 8782602, 8879752, 9173876 and 10 more].
NOS2 catalyses a step that precedes the step catalysed by ASS1 [PMID 518841, 6766737, 7526779, 7692964, 8782602, 8910438 and 11 more].
NOS3 catalyses a step that precedes the step catalysed by ASS1 [PMID 518841, 6766737, 7515611, 7526779, 8782602, 9173876 and 10 more].
Each of L-aspartate(1-), L-citrulline zwitterion is consumed under control of ASS1 [PMID 518841, 6766737, 17496144, 18263583, 18323623, 19006241].
L-argininium(1+) is consumed under control of NOS1 [PMID 7526779, 8782602, 8879752, 9173876, 11463332, 15172174 and 4 more]; NOS2 [PMID 7526779, 7692964, 8782602, 8910438, 9173876, 11463332 and 5 more]; NOS3 [PMID 7515611, 7526779, 7545544, 7558036, 8782602, 9173876 and 6 more].
(N(omega)-L-arginino)succinate(1-) is consumed under control of ASL [PMID 2263616, 3463959, 6784763, 9256435, 11747432, 12408190].
fumarate(2-) is used to produce (N(omega)-L-arginino)succinate(1-) [PMID 3463959, 11747432, 12408190].
L-aspartate(1-) is used to produce adenosine 5'-monophosphate(2-) [PMID 518841, 2564390, 8449960, 15779907, 17384640, 17496144 and 3 more]; (N(omega)-L-arginino)succinate(1-) [PMID 518841, 17496144, 18263583, 18323623, 19006241].
L-argininium(1+) is used to produce nitric oxide [PMID 7515853, 7526779, 8782602, 9173876, 11125020, 11463332 and 5 more]; (N(omega)-L-arginino)succinate(1-) [PMID 3463959, 11747432, 12408190]; L-citrulline zwitterion [PMID 7526779, 8782602, 9173876, 11463332, 15172174, 15467163 and 3 more].
(N(omega)-L-arginino)succinate(1-) is used to produce L-argininium(1+), fumarate(2-) [PMID 2263616, 3463959, 9256435, 11747432, 12408190].
L-citrulline zwitterion is used to produce (N(omega)-L-arginino)succinate(1-), adenosine 5'-monophosphate(2-) [PMID 518841, 17496144, 18263583, 18323623, 19006241].
ASL controls production of L-argininium(1+), fumarate(2-) [PMID 2263616, 3463959, 6784763, 9256435, 11747432, 12408190].
ASS1 controls production of (N(omega)-L-arginino)succinate(1-), adenosine 5'-monophosphate(2-) [PMID 518841, 6766737, 17496144, 18263583, 18323623, 19006241].
NOS1 controls production of nitric oxide [PMID 7526779, 8782602, 8879752, 9173876, 10206825, 10956627 and 8 more]; L-citrulline zwitterion [PMID 7526779, 8782602, 8879752, 9173876, 11463332, 15172174 and 4 more].
NOS2 controls production of nitric oxide [PMID 7526779, 7692964, 8782602, 8910438, 8975779, 9173876 and 89 more]; L-citrulline zwitterion [PMID 7526779, 7692964, 8782602, 8910438, 9173876, 11463332 and 5 more].
NOS3 controls production of nitric oxide [PMID 7515611, 7526779, 7545544, 7558036, 8782602, 9173876 and 42 more]; L-citrulline zwitterion [PMID 7515611, 7526779, 8782602, 9173876, 11463332, 15172174 and 4 more].
fumarate(2-) reacts with L-argininium(1+) [PMID 3463959, 11747432, 12408190].
L-aspartate(1-) reacts with L-citrulline zwitterion [PMID 518841, 17496144, 18263583, 18323623, 19006241].

Genes (5): ASL, ASS1, NOS1, NOS2, NOS3
Small molecules (11): (2S)-2-ammonio-5-\{[iminio(methylamino)methyl]amino\}pentanoate; (N(omega)-L-arginino)succinate(1-); L-argininium(1+); L-aspartate(1-); L-citrulline zwitterion; N(gamma)-nitro-L-arginine; adenosine 5'-monophosphate(2-); androsta-1,4-diene-3,17-dione; fumarate(2-); magnesium(2+); nitric oxide